Mersalyl (DCF)
KEGG drug D08663
Also called: Mersalyl sodium; Salyrgan (TN)

## Properties
* Formula: C13H16HgNO6. Na
* Exact mass: 507.0582
* Mol weight: 505.85

## Efficacy
* Diuretic

## Classification
* Anatomical Therapeutic Chemical (ATC) classification > C CARDIOVASCULAR SYSTEM > C03 DIURETICS > C03B LOW-CEILING DIURETICS, EXCL. THIAZIDES > C03BC Mercurial diuretics > C03BC01 Mersalyl

## Comment
* mercury compound
* ATC code: C03BC01

## Cross-references
* CAS: 492-18-2
* PubChem: 96025346
* NIKKAJI: J182.239J
